7beta,14,16-trihydroxyconfertifolin + 4-hydroxybenzoate + H(+) = dideacetyl astellolide B + H2O
Rhea reaction RHEA:81071

Left side:
- 7beta,14,16-trihydroxyconfertifolin [7β,14,16-trihydroxyconfertifolin]: CHEBI:231784; formula C15H22O5, charge 0; SMILES C[C@]1(CO)CCC[C@]2(CO)C3=C(C[C@@H](O)[C@@H]12)C(=O)OC3
- 4-hydroxybenzoate: CHEBI:17879; formula C7H5O3, charge -1; SMILES O=C([O-])c1ccc(O)cc1
- H(+) [hydron]: CHEBI:15378; formula H, charge 1; SMILES [H+]
Right side:
- dideacetyl astellolide B: CHEBI:231785; formula C22H26O7, charge 0; SMILES C[C@]1(CO)CCC[C@]2(CO)C3=C(C[C@@H](OC(=O)c4ccc(O)cc4)[C@@H]12)C(=O)OC3
- H2O [water]: CHEBI:15377; formula H2O, charge 0; SMILES O
Reaction SMILES (left to right): [H][C@@]12[C@H](O)CC3=C(COC3=O)[C@@]1(CO)CCC[C@]2(C)CO.O=C([O-])C1=CC=C(O)C=C1.[H+]>>[H][C@@]12[C@H](OC(=O)C3=CC=C(O)C=C3)CC3=C(COC3=O)[C@@]1(CO)CCC[C@]2(C)CO.[H]O[H]
Status: approved, chemically balanced.

Enzymes curated in Swiss-Prot (1 proteins, 1 organisms):
- Aspergillus oryzae (strain ATCC 42149 / RIB 40) (Yellow koji mold): astA, Nonribosomal peptide synthetase astA (Q2UEK2; physiological direction left-to-right; experimental; PMID:27628599)

Literature: PMID:27628599
